A drug

Properties:
Formula: C18H25NO. HBr. H2O
Exact mass: 375.1680
Mol weight: 370.32

Efficacy:
Antidepressant, Antipsychotic

This drug is Deudextromethorphan hydrobromide (USAN).
KEGG drug D11153
Also called: Deudextromethorphan hydrobromide monohydrate

Comment:
Treatment of psychiatric and neurological disorders
Chemical structure group: DG02926

Cross-references:
CAS: 1373497-18-7
PubChem: 376219077
